EC 6.1.1.18: glutamine-tRNA ligase (BRENDA) (part 1 of 3)
Reaction: ATP + L-glutamine + tRNAGln = AMP + diphosphate + L-glutaminyl-tRNAGln
Class: Ligases > Forming carbon-oxygen bonds > Ligases forming aminoacyl-tRNA and related compounds
Synonyms: Glutaminyl-tRNA synthetase, Synthetase, glutaminyl-transfer ribonucleate, Glutaminyl-transfer RNA synthetase, Glutaminyl-transfer ribonucleate synthetase, Glutamine-tRNA synthetase, Glutamine translase, GlnRS, Glutamine--tRNA ligase, Vegetative specific protein H4, glutaminyl tRNA synthetase, QRS, Gln-RS, glutamyl/glutaminyl-tRNA synthetase, glutaminyltRNA synthetase, Gln4, QARS, class I glutaminyl-tRNA synthetase, cytosolic glutaminyl-tRNA synthetase
KEGG pathways: Aminoacyl-tRNA biosynthesis
MetaCyc pathways: tRNA charging
BRENDA pathways: glutamate and glutamine metabolism

Protein in Escherichia coli: studied in [Rould 1989, Rogers 1993, Perona 1991, Rould 1991, Bhattacharyya 1991, Das 1995, Seno 1978, Kern 1980, Yamao 1982, Hoben 1985, Bernier 2000, Mandal 1998, Gruic-Sovulj 2005, Green 2004, Uter 2004, Uter 2006, Balg 2007, Saha 2008, Dasgupta 2009, Rodriguez-Hernandez 2011]; strains UT172 and X3R2, and deletion mutants with C-terminal truncations and N-terminal truncations [Conley 1994]; strain HAPPY101, plasmid-mediated expression of detrimental GlnRS mutants, which cannot complement the chromosomal glnS deletion in Escherichia coli strain X3R2 [Thomann 1996]; misacylating mutants [Arnez 1996]; temperature-resistant strain KL301 and temperature-sensitive mutant [Körner 1974]; K12 strain carrying the glnS structural gene on plasmid pBR322 [Hoben 1982]; strains BT3213 and KL2576 [Liu 1998]; purified recombinant wild-type and mutant enzymes [Hong 1998]; glnS (P00962) [Rath 1998, Yamasaki 2007, Sathyapriya 2007, Saha 2012, Druart 2017]; glnS (P00962) (glnS (P00962): gene glnS) [Bullock 2008]
Reaction and mechanism in Escherichia coli: ATP + L-glutamine + tRNAGln = AMP + diphosphate + L-glutaminyl-tRNAGln (active site residues are Tyr240 and Phe90) [Hong 1998]; ATP + L-glutamine + tRNAGln = AMP + diphosphate + L-glutaminyl-tRNAGln (binding of ATP and of tRNAGln induces conformational changes that change the interaction of the enzyme with the cognate tRNA, crucial for substrate recognition and selectivity) [Mandal 1998]; ATP + L-glutamine + tRNAGln = AMP + diphosphate + L-glutaminyl-tRNAGln (aminoacylation reaction mechanism, substrate binding sites, Tyr211 and a water molecule are responsible for recognition of both hydrogen atoms of the nitrogen of glutamine sidechain, which is esstial for substrate recognition) [Rath 1998]
Natural substrates and products in Escherichia coli: ATP + L-glutamine + tRNAGln -> AMP + diphosphate + L-glutaminyl-tRNAGln [Liu 1998, Hong 1998, Mandal 1998, Rath 1998, Yamasaki 2007, Sathyapriya 2007, Saha 2008, Bullock 2008, Dasgupta 2009, Saha 2012, Druart 2017]; ATP + L-glutamine + tRNAGln <=> AMP + diphosphate + L-glutaminyl-tRNAGln [Bernier 2000, Uter 2006, Balg 2007]; phylogenetic analysis [Hong 1998]; ATP + L-glutamine + tRNAGln -> AMP + diphosphate + L-glutaminyl-tRNAGln (long-range intramolecular signaling in a tRNA synthetase complex) [Uter 2004]; eukaryotic GlnRS evolves from GluRS by gene duplication and horizontally transfers to bacteria [Saha 2008]; ATP + L-glutamate + tRNAGln -> AMP + diphosphate + glutamyl-tRNAGln [Bullock 2008]
Substrates and products in Escherichia coli: ATP + L-glutamine + tRNAGln -> AMP + diphosphate + L-glutaminyl-tRNAGln [Rould 1989, Conley 1994, Thomann 1996, Rogers 1993, Perona 1991, Rould 1991, Bhattacharyya 1991, Das 1995, Arnez 1996, Körner 1974, Seno 1978, Kern 1980, Yamao 1982, Hoben 1982, Hoben 1985, Gruic-Sovulj 2005]; importance of the acceptor binding domain for accurate recognition of tRNA [Thomann 1996]; lack of tRNA-independent diphosphate exchange [Bhattacharyya 1991, Kern 1980]; tRNA binding triggers aminoacyl-adenylate formation and diphosphate exchange [Bhattacharyya 1991]; several noncognate tRNAs stimulate ATP-diphosphate exchange [Seno 1978]; dimethyl sulfoxide stimulates the charging of several noncognate tRNA's with glutamine [Seno 1978]; ATP + L-glutamine + tRNAGln in unfractionated tRNA -> ? [Hoben 1985]; ATP + L-glutamine + tRNAGln -> AMP + diphosphate + L-glutaminyl-tRNAGln (specific tRNA-dependent amino acid recognition involves Asp66, Tyr211, and Phe233, which interact with A76 of tRNAGln and glutamine) [Liu 1998]; ATP + L-glutamine + tRNAGln <=> AMP + diphosphate + L-glutaminyl-tRNAGln (two-step reaction: 1. recognition of appropriate amino acid by the enzyme and formation of an enzyme-bound mixed anhydride, the aminoacyl-AMP, under release of diphosphate, 2. transfer of the activated amino acid to the CCA end of the cognate tRNA to form aminoacyl-tRNA and AMP, both steps are tRNA-dependent) [Bernier 2000]; conformational changes are induced by tRNAGln binding not by binding of tRNAGlu [Mandal 1998]; ATP + L-glutamine + tRNAGln -> AMP + diphosphate + L-glutaminyl-tRNAGln (the enzyme is electrostatically optimized for binding of its cognate substrates) [Green 2004]; ATP + L-glutamine + tRNAGln -> AMP + diphosphate + L-glutaminyl-tRNAGln (a two-step reaction, with a distinct role in induced-fit for Glu73) [Uter 2006]; structure function analysis, overview [Uter 2006]; ATP + L-glutamine + tRNAGln <=> AMP + diphosphate + L-glutaminyl-tRNAGln (a two-step reaction) [Balg 2007]; ATP + L-glutamine + tRNAGln -> AMP + diphosphate + L-glutaminyl-tRNAGln (wild-type tRNA, and var-AGGUtRNA, mechanism of the difference in the binding affinity of endogenous tRNAGln to the enzyme caused by noninterface nucleotides in variable loop, overview) [Yamasaki 2007]; ternary complexed GlnRS bound to tRNAGln and the Gln-AMP analogue is catalytically active and has undergone the first step of the aminoacylation reaction [Sathyapriya 2007]; ATP + L-glutamine + tRNAGln -> AMP + diphosphate + L-glutaminyl-tRNAGln (analysis of domain functions in enzyme-substrate interactions, overview) [Saha 2008]
Substrates and products in Escherichia coli: ATP + L-glutamate + tRNAGln -> AMP + diphosphate + L-glutamyl-tRNAGln (primary binding pocket structure, overview) [Bullock 2008]; ATP + L-glutamate + tRNAGln -> AMP + diphosphate + glutamyl-tRNAGln (activity also with Gln-RS, EC 6.1.1.18, mutant C229R) [Bullock 2008]; ATP + L-glutamine + tRNAGln -> AMP + diphosphate + L-glutaminyl-tRNAGln (primary binding pocket structure, overview) [Bullock 2008]; wild-type GlnRS catalyzes Glu-tRNAGln synthesis 1000000fold less efficiently than the cognate reaction [Bullock 2008]; GlnRS forms a 1:1 molar complex with tRNAGln [Rodriguez-Hernandez 2011]; GlnRS has adetectable tRNA-acylation activity for its D-amino acid substrate [Druart 2017]
Cofactors in Escherichia coli: ATP [Liu 1998, Bernier 2000, Hong 1998, Rath 1998, Uter 2006, Balg 2007, Yamasaki 2007, Sathyapriya 2007, Saha 2008, Bullock 2008, Dasgupta 2009, Rodriguez-Hernandez 2011, Saha 2012, Druart 2017]; ATP (binding of ATP induces conformational changes that change the interaction of the enzyme with the cognate tRNA) [Mandal 1998]
Metals and ions in Escherichia coli: Co2+ (can partially replace Mg2+ in activation of ATP-diphosphate exchange) [Kern 1980]; Mg2+ (required) [Kern 1980, Bernier 2000, Rodriguez-Hernandez 2011, Druart 2017]; Mg2+ (optimal MgCl2/ATP ratio is 2-5 at 2 mM ATP in aminoacylation) [Kern 1980]; Mn2+ (can replace Mg2+ in activation of aminoacylation) [Kern 1980]; Mg2+ [Uter 2006, Balg 2007, Yamasaki 2007, Sathyapriya 2007, Saha 2008, Bullock 2008]
Activators (+) in Escherichia coli: spermine (significant stimulation of ATP-diphosphate exchange and aminoacylation in presence of limited MgCl2 concentrations, cannot totally replace Mg2+) [Kern 1980]
Inhibitors (-) in Escherichia coli: 5,5'-dithiobis(2-nitrobenzoate) [Kern 1980]; p-hydroxymercuribenzoate [Kern 1980]; 5'-O-[N-(L-glutaminyl)sulfamoyl] adenosine (i.e. QSI, competitive to glutamine) [Bernier 2000]; glutaminol adenylate (competitive to glutamine) [Bernier 2000]; glutaminol adenylate methyl phosphate ester (competitive to glutamine) [Bernier 2000]; L-Glutamic acid (competitive inhibition of the wild-type and mutant enzymes) [Hong 1998]; 5'-O-[N-(L-glutaminyl)sulfamoyl] adenosine (i.e. QSI, glutaminyl-adenylate analogue, competitive to glutamine) [Rath 1998]; Glu-AMS [Balg 2007]; glutaminyl-beta-ketophosphonate-adenosine (i.e. Gln-KPA, selective, competitive inhibition of GlnRS, contrast, Gln-KPA inhibits GlnRS by binding competitively but weakly at two distinct sites on the enzyme, the glutamine and the AMP modules of Gln-KPA, connected by the beta-ketophosphonate linker, cannot bind GlnRS simultaneously, and that one Gln-KPA molecule binds the AMP-binding site of GlnRS through its AMP module, whereas another Gln-KPA molecule binds the glutamine-binding site through its glutamine module, mechanism, overview) [Balg 2007]; glutamyl-beta-ketophosphonate-adenosine (i.e. Glu-KPA, competitive inhibition, non-cognate, binds weakly at one site on the monomeric enzyme) [Balg 2007]
Ki in Escherichia coli: 0.00028 mM for glutaminol adenylate (versus glutamine) [Bernier 2000]; 0.0013 mM for 5'-O-[N-(L-glutaminyl)sulfamoyl] adenosine (versus glutamine) [Bernier 2000]; 0.01 mM for glutaminol adenylate methyl phosphate ester (versus glutamine) [Bernier 2000]; 17 mM for L-Glutamic acid (truncated mutant, pH 7.2, 37°C) [Hong 1998]; 21 mM for L-Glutamic acid (mutant Y240E, pH 7.2, 37°C) [Hong 1998]; 29 mM for L-Glutamic acid (mutant F90L, pH 7.2, 37°C) [Hong 1998]; 47 mM for L-Glutamic acid (mutant Y240G, pH 7.2, 37°C) [Hong 1998]; 96 mM for L-Glutamic acid (wild-type enzyme, pH 7.2, 37°C) [Hong 1998]; 0.0013 mM for 5'-O-[N-(L-glutaminyl)sulfamoyl] adenosine (pH 7.0, 37°C) [Rath 1998]; inhibition kinetics [Balg 2007]; 0.65 mM for glutaminyl-beta-ketophosphonate-adenosine (pH 7.2, 37°C, versus L-glutamine) [Balg 2007]; 2.8 mM for glutamyl-beta-ketophosphonate-adenosine (pH 7.2, 37°C, versus L-glutamine) [Balg 2007]
KM in Escherichia coli: Km value of mutant enzymes [Conley 1994]; 0.000019 mM for tRNAGln (wild-type enzyme, strain UT172) [Conley 1994]; 0.04 mM for ATP (wild-type enzyme, strain UT172) [Conley 1994]; 0.19 mM for Gln (wild-type enzyme, strain UT172) [Conley 1994]; 0.0002 mM for tRNAGln [Kern 1980]; 0.15 mM for Gln [Kern 1980]; 0.21 mM for ATP [Kern 1980]; 0.0001 mM for tRNAGln in unfractionated tRNA [Hoben 1985]; 0.11 mM for Gln (Gln) [Hoben 1985]; 0.111 mM for ATP [Hoben 1985]; 0.11 mM for ATP (wild-type enzyme, pH 7.2, 37°C) [Liu 1998]; 0.114 mM for L-glutamine (wild-type enzyme, pH 7.2, 37°C) [Liu 1998]; 0.118 mM for L-glutamine (mutant Y211L, pH 7.2, 37°C) [Liu 1998]; 0.13 mM for ATP (mutant D66E, pH 7.2, 37°C) [Liu 1998]; 0.25 mM for ATP (mutant Y211F/F233Y, pH 7.2, 37°C) [Liu 1998]; 0.32 mM for ATP (mutant Y211L, pH 7.2, 37°C) [Liu 1998]; 0.42 mM for ATP (mutant F233Y, pH 7.2, 37°C) [Liu 1998]; 0.53 mM for L-glutamine (mutant F233Y, pH 7.2, 37°C) [Liu 1998]; 0.54 mM for ATP (mutant F233D, pH 7.2, 37°C) [Liu 1998]; 0.58 mM for L-glutamine (mutant Y211F/F233Y, pH 7.2, 37°C) [Liu 1998]; 0.59 mM for ATP (mutant D66F, pH 7.2, 37°C) [Liu 1998]; 0.735 mM for ATP (mutant Y211S, pH 7.2, 37°C) [Liu 1998]; 0.74 mM for ATP (mutant Y211F, pH 7.2, 37°C) [Liu 1998]; 0.75 mM for ATP (mutant F233L, pH 7.2, 37°C) [Liu 1998]; 0.76 mM for L-glutamine (mutant D66F, pH 7.2, 37°C) [Liu 1998]; 2.02 mM for L-glutamine (mutant D66E, pH 7.2, 37°C) [Liu 1998]; 2.21 mM for L-glutamine (mutant F233L, pH 7.2, 37°C) [Liu 1998]; 6.05 mM for L-glutamine (mutant Y211S, pH 7.2, 37°C) [Liu 1998]; 7.05 mM for L-glutamine (mutant Y211F, pH 7.2, 37°C) [Liu 1998]; 7.76 mM for L-glutamine (mutant F233D, pH 7.2, 37°C) [Liu 1998]; 0.05 mM for L-glutamine (mutant F90L, pH 7.2, 37°C) [Hong 1998]; 0.06 mM for L-glutamine (truncated mutant, pH 7.2, 37°C) [Hong 1998]; 0.07 mM for L-glutamine (mutant Y240E, pH 7.2, 37°C) [Hong 1998]; 0.12 mM for L-glutamine (mutant Y240G, pH 7.2, 37°C) [Hong 1998]; 0.19 mM for L-glutamine (wild-type enzyme, pH 7.2, 37°C) [Hong 1998]; 10.4 mM for L-glutamine (reaction with tRNA(2'H)Gln) [Gruic-Sovulj 2005]; 660 mM for ATP (reaction with tRNA(2'H)Gln) [Gruic-Sovulj 2005]; 0.26 mM for Gln (reaction with wild-type tRNAGln) [Uter 2004]; 0.31 mM for tRNAGln (wild-type tRNAGln) [Uter 2004]; 1.43 mM for Gln (reaction with mutant tRNAGln G36U) [Uter 2004]; 17.8 mM for Gln (reaction with mutant tRNAGln U35A) [Uter 2004]; single turnover kinetics, and steady-state kinetics of recombinant mutant enzymes, overview [Uter 2006]
KM in Escherichia coli: 22.3 mM for L-glutamine (pH 7.2, 37°C, recombinant mutant E73Q) [Uter 2006]; 34.9 mM for L-glutamine (pH 7.2, 37°C, recombinant mutant E34Q) [Uter 2006]; 45 mM for L-glutamine (pH 7.2, 37°C, recombinant mutant E34D) [Uter 2006]; 46.3 mM for L-glutamine (pH 7.2, 37°C, recombinant mutant E34A) [Uter 2006]; kinetics, tRNA substrate binding: calculation of the enthalpic and entropic contributions to the binding free energy with the molecular mechanics-Poisson-Boltzmann/surface area method, the entropic difference plays an important role in the difference in binding free energies, overview [Yamasaki 2007]; kinetics of the mutant enzyme compared to wild-type GlnRS, EC 6.1.1.18, overview [Bullock 2008]; no KM value for L-glutamate with the wild-type enzyme due to no saturation, kinetics of wild-type and mutant enzymes, overview. Kinetics of extended-loop GlnRS mutants, overview [Bullock 2008]; 0.21 mM for L-glutamine (mutant C229R GlnRS, with tRNAGln) [Bullock 2008]; 0.26 mM for L-glutamine (pH 7.5, 22°C, wild-type enzyme) [Bullock 2008]; 240 mM for L-glutamate (mutant C229R GlnRS, with tRNAGln) [Bullock 2008]; pre-steady-state kinetics, negative allosteric coupling, overview [Rodriguez-Hernandez 2011]
kcat in Escherichia coli: 3.3 s-1 for tRNAGln [Kern 1980]; for ATP (mutant D66E, pH 7.2, 37°C) [Liu 1998]; 0.014 s-1 for L-glutamine (mutant D66F, pH 7.2, 37°C) [Liu 1998]; 0.016 s-1 for ATP (mutant D66F, pH 7.2, 37°C) [Liu 1998]; 0.042 s-1 for ATP (mutant F233D, pH 7.2, 37°C) [Liu 1998]; 0.05 s-1 for L-glutamine (mutant F233D, pH 7.2, 37°C) [Liu 1998]; 0.082 s-1 for L-glutamine (mutant Y211S, pH 7.2, 37°C) [Liu 1998]; 0.14 s-1 for ATP (mutant Y211S, pH 7.2, 37°C) [Liu 1998]; 0.32 s-1 for ATP (mutant Y211L, pH 7.2, 37°C) [Liu 1998]; 0.4 s-1 for L-glutamine (mutant Y211L, pH 7.2, 37°C) [Liu 1998]; 0.46 s-1 for ATP (mutant Y211F/F233Y, pH 7.2, 37°C) [Liu 1998]; 0.55 s-1 for L-glutamine (mutant Y211F/F233Y, pH 7.2, 37°C) [Liu 1998]; 0.7 s-1 for L-glutamine (mutant D66E, pH 7.2, 37°C) [Liu 1998]; 1.48 s-1 for L-glutamine (mutant Y211F, pH 7.2, 37°C) [Liu 1998]; 1.51 s-1 for ATP (mutant Y211F, pH 7.2, 37°C) [Liu 1998]; 1.62 s-1 for L-glutamine (mutant F233L, pH 7.2, 37°C) [Liu 1998]; 2.47 s-1 for ATP (mutant F233Y, pH 7.2, 37°C) [Liu 1998]; 2.62 s-1 for L-glutamine (wild-type enzyme, pH 7.2, 37°C) [Liu 1998]; 2.75 s-1 for ATP (mutant F233L, pH 7.2, 37°C) [Liu 1998]; 2.8 s-1 for ATP (wild-type enzyme, pH 7.2, 37°C) [Liu 1998]; 2.94 s-1 for L-glutamine (mutant F233L, pH 7.2, 37°C) [Liu 1998]; 2.94 s-1 for ATP (mutant F233Y, pH 7.2, 37°C) [Liu 1998]; 2.94 s-1 for ATP (mutant Y211F, pH 7.2, 37°C) [Liu 1998]; 3-6 s-1 for L-glutamine (mutant F233Y, pH 7.2, 37°C) [Liu 1998]; 3-6 s-1 for L-glutamine (wild-type enzyme, pH 7.2, 37°C) [Liu 1998]; 3.02 s-1 for L-glutamine (mutant F233Y, pH 7.2, 37°C) [Liu 1998]; 6.08 s-1 for L-glutamine (mutant Y211F, pH 7.2, 37°C) [Liu 1998]; 6.27 s-1 for ATP (mutant D66E, pH 7.2, 37°C) [Liu 1998]; 1.4 s-1 for L-glutamine (mutant Y240E, pH 7.2, 37°C) [Hong 1998]; 2 s-1 for L-glutamine (mutant F90L, pH 7.2, 37°C) [Hong 1998]; 3.4 s-1 for L-glutamine (mutant Y240G, pH 7.2, 37°C) [Hong 1998]; 4.7 s-1 for L-glutamine (wild-type enzyme and truncated mutant, pH 7.2, 37°C) [Hong 1998]; 0.04 s-1 for L-glutamine (reaction with tRNA(2'H)Gln) [Gruic-Sovulj 2005]; 0.004 s-1 for L-glutamine (pH 7.2, 37°C, recombinant mutant E73Q) [Uter 2006]; 0.034 s-1 for L-glutamine (pH 7.2, 37°C, recombinant mutant E34D) [Uter 2006]; 0.065 s-1 for L-glutamine (pH 7.2, 37°C, recombinant mutant E34Q) [Uter 2006]; 0.14 s-1 for L-glutamine (pH 7.2, 37°C, recombinant mutant E34A) [Uter 2006]; 0.00041 s-1 for L-glutamate (mutant C229R GlnRS, with tRNAGln) [Bullock 2008]; 0.0025 s-1 for L-glutamine (mutant C229R GlnRS, with tRNAGln) [Bullock 2008]
kcat in Escherichia coli: 0.046 s-1 for L-glutamate (pH 7.5, 22°C, wild-type enzyme) [Bullock 2008]; 3.2 s-1 for L-glutamine (pH 7.5, 22°C, wild-type enzyme) [Bullock 2008]
Specific activity in Escherichia coli: 1.28 µmol/min/mg [Kern 1980]; 0.1074 µmol/min/mg [Hoben 1982, Hoben 1985]; activities of recombinant mutant enzymes [Uter 2006]
Function in Escherichia coli: evolution (the architecture of the GlnRS RNP has differentiated over evolutionary time to maintain glutamine-binding affinity at a weak level, and provides strong evidence for long-distance communication) [Rodriguez-Hernandez 2011]; generation of a comprehensive mapping of intramolecular communication in the glutaminyl-tRNA synthetase:tRNAGln complex, interaction analysis, detailed overview. Distinct coupling amplitudes for glutamine binding and aminoacyl-tRNA formation on the enzyme, respectively, implying the existence of multiple signaling pathways. Signaling from binding of the tRNA inner elbow, overview. Seven protein contacts with the distal tRNA vertical arm each weaken glutamine binding affinity across distances up to 40 A [Rodriguez-Hernandez 2011]; physiological function (negative allosteric coupling plays a key role in enforcing the selective RNA-amino acid pairing at the heart of the genetic code) [Rodriguez-Hernandez 2011]; evolution (the enzyme belongs to the class I aminoacyl-tRNA synthetase family) [Druart 2017]; molecular dynamics modeling of L-GlnAMP using the PDB ID 1QTQ X-ray structure, superimposed based on their protein/tRNA environment, enzyme molecular dynamics simulation amd modeling, structure-function analysis, detailed overview [Druart 2017]
Variants in Escherichia coli: deletion mutants with C-terminal truncations and N-terminal truncations. A C-terminal deletion mutant exhibits sharp reduction in the specificity constant. Reduced stability of some of these mutants [Conley 1994]; strain HAPPY101 allows plasmid-mediated expression of detrimental GlnRS mutants, which cannot complement the chromosomal glnS deletion in Escherichia coli strain X3R2 [Thomann 1996]; 3 misacylating mutant enzymes with reduced ability to discriminate between cognate and noncognate base pairs at position 3-70 [Arnez 1996]; temperature-sensitive mutant enzyme, no change in affinity for glutamine [Körner 1974]; D235A (saturation mutagenesis, only little complementation of glnS-deficient strain) [Liu 1998]; D66E (saturation mutagenesis, 18fold increased Km for glutamine, decreased turnover) [Liu 1998]; D66F (saturation mutagenesis, highly increased Km for glutamine, 1200fold decrease in activity) [Liu 1998]; D66G (saturation mutagenesis, only little complementation of glnS-deficient strain) [Liu 1998]; D66H (saturation mutagenesis, only little complementation of glnS-deficient strain) [Liu 1998]; D66R (saturation mutagenesis, only little complementation of glnS-deficient strain) [Liu 1998]; F233D (saturation mutagenesis, highly increased Km for glutamine, 3700fold decrease in activity) [Liu 1998]; F233L (saturation mutagenesis, 19fold increased Km for glutamine, decreased turnover) [Liu 1998]; F233Y (saturation mutagenesis, increased Km for glutamine, increased turnover) [Liu 1998]; Y211F (saturation mutagenesis, 60fold increased Km for glutamine, decreased turnover) [Liu 1998]; Y211F/F233Y (saturation mutagenesis, increased Km for glutamine, about 6fold decreased activity) [Liu 1998]; Y211G (saturation mutagenesis, only little complementation of glnS-deficient strain) [Liu 1998]; Y211L (saturation mutagenesis, unaffected Km for glutamine, decreased turnover) [Liu 1998]; Y211S (saturation mutagenesis, 1700fold decrease in activity) [Liu 1998]; F90L (site-directed mutagenesis, active site mutant, 5fold improved glutamic acid recognition in vitro, in vivo the mutant shows a 40% reduced growth rate, partial complementation of an enzyme-deficient strain) [Hong 1998]; construction of a truncated enzyme form, partial complementation of an enzyme-deficient strain, reduced growth rate in vivo [Hong 1998]; Y240E (site-directed mutagenesis, active site mutant, 5fold improved glutamic acid recognition in vitro, partial complementation of an enzyme-deficient strain) [Hong 1998]
Variants in Escherichia coli: Y240G (site-directed mutagenesis, active site mutant, 3fold improved glutamic acid recognition in vitro, partial complementation of an enzyme-deficient strain) [Hong 1998]; E34A (site-directed mutagenesis, the mutant shows highly increased Km and reduced kcat and activity compared to the wild-type enzyme) [Uter 2006]; E34D (site-directed mutagenesis, the mutant shows highly increased Km and reduced kcat and activity compared to the wild-type enzyme) [Uter 2006]; E34Q (site-directed mutagenesis, the mutant shows highly increased Km and reduced kcat and activity compared to the wild-type enzyme) [Uter 2006]; E73A (site-directed mutagenesis, the mutant shows highly increased Km and reduced kcat and activity compared to the wild-type enzyme) [Uter 2006]; E73Q (site-directed mutagenesis, the mutant shows highly increased Km and reduced kcat and activity compared to the wild-type enzyme, product release remains the rate-limiting step in E73Q) [Uter 2006]; E222K (site-directed mutagenesis, mutational structure-function study, the residue is part of the invariant Hub, the mutation leads to mischarging and affected cognate tRNAGln recognition) [Sathyapriya 2007]; F90L (site-directed mutagenesis, mutational structure-function study, the residue is part of the connection in the active site network, the mutant shows increased Glu recognition in vitro and in vivo) [Sathyapriya 2007]; Q255I (site-directed mutagenesis, mutational structure-function study, the residue is part of the invariant Hub, the mutation leads to reduced specificity for cognate Gln recognition and increased Glu recognition) [Sathyapriya 2007]; R341A (site-directed mutagenesis, mutational structure-function study, the residue is part of the Hub common to all liganded complex, the mutation affects anticodon recognition) [Sathyapriya 2007]; Y211H (site-directed mutagenesis, mutational structure-function study, the residue is part of the connection in the quaternary cognate-complex, the mutants shows slow solvation dynamics in the active site) [Sathyapriya 2007]; Y240E/G (site-directed mutagenesis, mutational structure-function study, the residue is part of the Hub common to ligand-free and quaternary cognate-complex, the mutant shows increased Glu recognition in vitro and in vivo) [Sathyapriya 2007]; construction of a chimeric glutamyl:glutaminyl-tRNA synthetase, cGluGlnRS, consisting of the catalytic domain of the GluRS and the anti-codon binding domain of the GlnRS. The chimeric mutant shows detectable glutamylation activity with Escherichia coli tRNAGlu and is capable of complementing a ts-GluRS strain at non-permissive temperatures. The GlnRS anticodon-binding domain in cGluGlnRS enhances kcat for glutamylation, interaction analysis, overview [Saha 2008]
Variants in Escherichia coli: C229R (site-directed mutagenesis, transplanting the conserved arginine residue from glutamyl-tRNA synthetase, EC 6.1.1.17, to glutaminyltRNA synthetase improves the KM of GlnRS for noncognate glutamate) [Bullock 2008]; C229R/Q255I (site-directed mutagenesis, comparison of mutant activity with glutamate and glutamine to charge tRNAGln to the wild-type activity, the mutant shows no activity with L-Gln, but weakly with L-Glu) [Bullock 2008]; C229R/Q255I/S227A/F233Y (site-directed mutagenesis, comparison of mutant activity with glutamate and glutamine to charge tRNAGln to the wild-type activity, the mutant shows no activity with L-Gln, but activity with L-Glu) [Bullock 2008]; cumulative replacement of other primary binding site residues than Cys229 in GlnRS, with those of GluRS, only slightly improves the ability of the GlnRS active site to accommodate glutamate. Introduction of 22 amino acid replacements and one deletion, including substitution of the entire primary binding site and two surface loops adjacent to the region disrupted in C229R, improves the capacity of Escherichia coli GlnRS to synthesize misacylated Glu-tRNAGln by 16000fold. This hybrid enzyme recapitulates the function of misacylating GluRS enzymes found in organisms that synthesize Gln-tRNAGln by an alternative pathway, overview [Bullock 2008]; the engineered mutant hybrid C229R Gln-RS, EC 6.1.1.18, shows activity with L-glutamine or L-glutamate and tRNAGln like the nondiscriminating enzyme, EC 6.1.1.24. Introduction of 22 amino acid replacements and one deletion, including substitution of the entire primary binding site and two surface loops adjacent to the region disrupted in the mutant C229R, improves the capacity of the mutant enzyme to synthesize misacylated Glu-tRNAGln by 16000fold, overview [Bullock 2008]; R30A (site-directed mutagenesis, comparison of mutant activity with glutamate and glutamine to charge tRNAGln to the wild-type activity, the mutant shows no activity with L-Glu) [Bullock 2008]; R30K (site-directed mutagenesis, comparison of mutant activity with glutamate and glutamine to charge tRNAGln to the wild-type activity, the mutant shows weak activity with L-Glu) [Bullock 2008]; cGluGlnRS (a chimeric protein, consisting of the catalytic domain of GluRS and the anticodon-binding domain of GlnRS, is constructed) [Dasgupta 2009]; A29X (site-directed mutagenesis) [Rodriguez-Hernandez 2011]; E323A (site-directed mutagenesis, the mutation produces small but consistent 2 to 3fold improvements in glutamine-binding affinity compared to the wild-type enzyme) [Rodriguez-Hernandez 2011]
Variants in Escherichia coli: K194A (site-directed mutagenesis, the mutation perturbs the dissociation constant in ATP binding) [Rodriguez-Hernandez 2011]; K401A (site-directed mutagenesis, the mutant shows reduced kcat compared to the wild-type enzyme) [Rodriguez-Hernandez 2011]; L136A (site-directed mutagenesis, the mutation perturbs the dissociation constant in ATP binding) [Rodriguez-Hernandez 2011]; N320A (site-directed mutagenesis, the mutation produces small but consistent 2 to 3fold improvements in glutamine-binding affinity compared to the wild-type enzyme) [Rodriguez-Hernandez 2011]; N336A (site-directed mutagenesis, the mutation removes contact with the ribose at U38, but does not significantly influence glutamine affinity) [Rodriguez-Hernandez 2011]; N370A (site-directed mutagenesis, the mutation removes contact with the base of U38, but does not significantly influence glutamine affinity) [Rodriguez-Hernandez 2011]; Q318A (site-directed mutagenesis, the mutation produces small but consistent 2 to 3fold improvements in glutamine-binding affinity compared to the wild-type enzyme) [Rodriguez-Hernandez 2011]; Q517A (site-directed mutagenesis, the mutant shows reduced kcat compared to the wild-type enzyme) [Rodriguez-Hernandez 2011]; R341A (site-directed mutagenesis, the mutation deletes a hydrogen bond made with the O4 moiety of the U35 base) [Rodriguez-Hernandez 2011]; R341A (site-directed mutagenesis, the mutation removes contact with the base of U35, but does not significantly influence glutamine affinity) [Rodriguez-Hernandez 2011]; R410A (site-directed mutagenesis, the mutation removes contact with the base of C34, but does not significantly influence glutamine affinity) [Rodriguez-Hernandez 2011]; R520A (site-directed mutagenesis, the mutant shows reduced kcat compared to the wild-type enzyme) [Rodriguez-Hernandez 2011]; R545A (site-directed mutagenesis, the mutant shows reduced kcat compared to the wild-type enzyme) [Rodriguez-Hernandez 2011]; T316A (site-directed mutagenesis, the mutation produces small but consistent 2 to 3fold improvements in glutamine-binding affinity compared to the wild-type enzyme) [Rodriguez-Hernandez 2011]; T547A (site-directed mutagenesis, the mutant shows reduced kcat compared to the wild-type enzyme) [Rodriguez-Hernandez 2011]; D486R/L488Q (the double mutant causes a relaxed tRNA anticodon specificity) [Saha 2012]; D81Q (site-diretced mutagenesis, the mutant has and increased, inverted stereospecificity. D81Q is predicted to lead to a rotated ligand backbone and an increased, not a decreased L-Tyr preference) [Druart 2017]
Variants in Escherichia coli: R260Q (site-diretced mutagenesis, mutating Arg260 to the homologous but neutral Gln does not reduce the L-GlnAMP preference, instead, the mutation produces a change in the DELTADELTAG value that is much smaller than the wild-type free energy component) [Druart 2017]
Subunits in Escherichia coli: monomer (1 * 69000, SDS-PAGE) [Kern 1980]; monomer (1 * 64500, SDS-PAGE) [Hoben 1982]; structure function analysis, overview [Uter 2006]; monomer (1 * 64200, recombinant His6-tagged GlnRS, SDS-PAGE) [Balg 2007]; molecular dynamics simulations on wild-type tRNA, var-AGGUtRNA, and tRNA-GlnRS complexes, overview [Yamasaki 2007]; GlnRS structure networks, detection method development for accounting side chain interactions, yet providing a global view of the ligand-induced conformational changes, and understand allosteric changes mediated by the binding of ligands, usage of crystal structures: PDB IDs 1nyl, 1qtq, 1o0b, and 1o0c, overview [Sathyapriya 2007]; monomer (1 * 64000) [Rodriguez-Hernandez 2011]; long-range signal propagation from the tRNA anticodon is dynamically driven, whereas shorter pathways are mediated by induced-fit rearrangements, structure modelling, overview [Rodriguez-Hernandez 2011]

References:
[Rould 1989] Rould, M.A.; Perona, J.J.; Söll, D.; Steitz, T.A. Structure of E. coli glutaminyl-tRNA synthetase complexed with tRNAGln and ATP at 2.8 A resolution (1989), Science, 246, 1135-1142.
[Conley 1994] Conley, J.; Sherman, J.; Thomann, H.U.; Söll, D. Domains of E. coli glutaminyl-tRNA synthetase disordered in the crystal structure are essential for function or stability (1994), Nucleosides Nucleotides, 13, 1581-1595.
[Thomann 1996] Thomann, H.U.; Ibba, M.; Hong, K.W.; Söll, D. Homologous expression and purification of mutants of an essential protein by reverse epitope-tagging (1996), Bio/Technology, 14, 50-55.
[Rogers 1993] Rogers, M.J.; Weygand-Durasevic, I.; Schwob, E.; Sherman, J.M.; Rogers, K.C.; Adachi, T.; Inokuchi, H.; Söll, D. Selectivity and specificity in the recognition of tRNA by E. coli glutaminyl-tRNA synthetase (1993), Biochimie, 75, 1083-1090.
[Perona 1991] Perona, J.J.; Rould, M.A.; Steitz, T.A.; Risler, J.L.; Zelwer, C.; Brunie, S. Structural similarities in glutaminyl- and methionyl-tRNA synthetases suggest a common overall orientation of tRNA binding (1991), Proc. Natl. Acad. Sci. USA, 88, 2903-2907.
[Rould 1991] Rould, M.A.; Perona, J.J.; Steitz, T.A. Structural basis of anticodon loop recognition by glutaminyl-tRNA synthetase (1991), Nature, 352, 213-218.
[Bhattacharyya 1991] Bhattacharyya, T.; Bhattacharyya, A.; Roy, S. A fluorescence spectroscopic study of glutaminyl-tRNA synthetase from Escherichia coli and its implications for the enzyme mechanism (1991), Eur. J. Biochem., 200, 739-745.
[Das 1995] Das, B.K.; Bhattacharyya, T.; Roy, S. Characterization of a urea induced molten globule intermediate state of glutaminyl-tRNA synthetase from Escherichia coli (1995), Biochemistry, 34, 5242-5247.
[Arnez 1996] Arnez, J.G.; Steitz, T.A. Crystal structures of three misacylating mutants of Escherichia coli glutaminyl-tRNA synthetase complexed with tRNAGln and ATP (1996), Biochemistry, 35, 14725-14733.
[Körner 1974] Körner, A.; Magee, B.B.; Liska, B.; Low, K.B.; Adelberg, E.A.; Söll, D. Isolation and partial characterization of a temperature-sensitive Escherichia coli mutant with altered glutaminyl-transfer ribonucleic acid synthetase (1974), J. Bacteriol., 120, 154-158.
[Seno 1978] Seno, T.; Nakamura, A.; Fukuhara, S.; Iwata, K. Interaction of Escherichia coli glutaminyl-tRNA synthetase with noncognate tRNA's (1978), Nucleic Acids Res., 5, 1561-1570.
[Kern 1980] Kern, D.; Potier, S.; Lapointe, J.; Boulanger, Y. The glutaminyl-transfer RNA synthetase of Escherichia coli. Purification, structure and function relationship (1980), Biochim. Biophys. Acta, 607, 65-80.
[Yamao 1982] Yamao, F.; Inokuchi, H.; Cheung, A.; Ozeki, H.; Söll, D. Escherichia coli glutaminyl-tRNA synthetase. I. Isolation and DNA sequence of the glnS gene (1982), J. Biol. Chem., 257, 11639-11643.
[Hoben 1982] Hoben, P.; Royal, N.; Cheung, A.; Yamao, F.; Biemann, K.; Söll, D. Escherichia coli glutaminyl-tRNA synthetase. II. Characterization of the glnS gene product (1982), J. Biol. Chem., 257, 11644-11650.
[Hoben 1985] Hoben, P.; Söll, D. Glutaminyl-tRNA synthetase of Escherichia coli (1985), Methods Enzymol., 113, 55-59.
[Liu 1998] Liu, J.; Ibba, M.; Hong, K.W.; Soll, D. The terminal adenosine of tRNA(Gln) mediates tRNA-dependent amino acid recognition by glutaminyl-tRNA synthetase (1998), Biochemistry, 37, 9836-9842.
[Bernier 2000] Bernier, S.; Dubois, D.Y.; Therrien, M.; Lapointe, J.; Chenevert, R. Synthesis of glutaminyl adenylate analogues that are inhibitors of glutaminyl-tRNA synthetase (2000), Bioorg. Med. Chem. Lett., 10, 2441-2444.
[Hong 1998] Hong, K.W.; Ibba, M.; Soll, D. Retracing the evolution of amino acid specificity in glutaminyl-tRNA synthetase (1998), FEBS Lett., 434, 149-154.
[Mandal 1998] Mandal, A.K.; Bhattacharyya, A.; Bhattacharyya, S.; Bhattacharyya, T.; Roy, S. A cognate tRNA specific conformational change in glutaminyl-tRNA synthetase and its implication for specificity (1998), Protein Sci., 7, 1046-1051.
[Rath 1998] Rath, V.L.; Silvian, L.F.; Beijer, B.; Sproat, B.S.; Steitz, T.A. How glutaminyl-tRNA synthetase selects glutamine (1998), Structure, 6, 439-449.
[Gruic-Sovulj 2005] Gruic-Sovulj, I.; Uter, N.; Bullock, T.; Perona, J.J. tRNA-dependent aminoacyl-adenylate hydrolysis by a nonediting class I aminoacyl-tRNA synthetase (2005), J. Biol. Chem., 280, 23978-23986.
[Green 2004] Green, D.F.; Tidor, B. Escherichia coli glutaminyl-tRNA synthetase is electrostatically optimized for binding of its cognate substrates (2004), J. Mol. Biol., 342, 435-452.
[Uter 2004] Uter, N.T.; Perona, J.J. Long-range intramolecular signaling in a tRNA synthetase complex revealed by pre-steady-state kinetics (2004), Proc. Natl. Acad. Sci. USA, 101, 14396-14401.
[Uter 2006] Uter, N.T.; Perona, J.J. Active-site assembly in glutaminyl-tRNA synthetase by tRNA-mediated induced fit (2006), Biochemistry, 45, 6858-6865.
[Balg 2007] Balg, C.; Blais, S.P.; Bernier, S.; Huot, J.L.; Couture, M.; Lapointe, J.; Chenevert, R. Synthesis of beta-ketophosphonate analogs of glutamyl and glutaminyl adenylate, and selective inhibition of the corresponding bacterial aminoacyl-tRNA synthetases (2007), Bioorg. Med. Chem., 15, 295-304.
[Yamasaki 2007] Yamasaki, S.; Nakamura, S.; Terada, T.; Shimizu, K. Mechanism of the difference in the binding affinity of E. coli tRNAGln to glutaminyl-tRNA synthetase caused by noninterface nucleotides in variable loop (2007), Biophys. J., 92, 192-200.
[Sathyapriya 2007] Sathyapriya, R.; Vishveshwara, S. Structure networks of E. coli glutaminyl-tRNA synthetase: effects of ligand binding (2007), Proteins, 68, 541-550.
[Saha 2008] Saha, R.; Dasgupta, S.; Basu, G.; Roy, S. A chimeric glutamyl: glutaminyl-tRNA synthetase: implications for evolution (2008), Biochem. J., 15, 449-455.
[Bullock 2008] Bullock, T.L.; Rodriguez-Hernandez, A.; Corigliano, E.M.; Perona, J.J. A rationally engineered misacylating aminoacyl-tRNA synthetase (2008), Proc. Natl. Acad. Sci. USA, 105, 7428-7433.
[Dasgupta 2009] Dasgupta, S.; Saha, R.; Dey, C.; Banerjee, R.; Roy, S.; Basu, G. The role of the catalytic domain of E. coli GluRS in tRNAGln discrimination (2009), FEBS Lett., 583, 2114-2120.
[Rodriguez-Hernandez 2011] Rodriguez-Hernandez, A.; Perona, J.J. Heat maps for intramolecular communication in an RNP enzyme encoding glutamine (2011), Structure, 19, 386-396.
[Saha 2012] Saha, R.; Dasgupta, S.; Banerjee, R.; Mitra-Bhattacharyya, A.; Soell, D.; Basu, G.; Roy, S. A functional loop spanning distant domains of glutaminyl-tRNA synthetase also stabilizes a molten globule state (2012), Biochemistry, 51, 4429-4437.
[Druart 2017] Druart, K.; Guennec, M.L.; Palmai, Z.; Simonson, T. Probing the stereospecificity of tyrosyl- and glutaminyl-tRNA synthetase with molecular dynamics (2017), J. Mol. Graph. Model., 71, 192-199 .